# peregrinol diphosphate synthase
KEGG ortholog K23042
Symbol: CPS1
EC: 4.2.1.174
